Candidate Homo sapiens genes, from OCR of the figure and alias matching: ADIPOQ, HP, HSP90AB1, CXCL12, HGS, BNIP3, FOXO1, TIE1, GABARAPL1, MYH8, PCK1, MSTN, CAV1, STAT3, PNPLA2, ADCY7, NR3C1, KCNIP4, HSD11B1, TUBA1A, SOCS3, TUBA4A, JUNB, FBXO32, MMP3, CAMK2B, FGG, ACTC1, MEF2C, PAK1, NUDC, TRIM63, UCP3, TSC2, C1S, FST, ANGPTL7
Candidate Mus musculus genes, from OCR of the figure and alias matching: Adipoq, Hp, Hsp90ab1, Cxcl12, Hgs, Bnip3, Foxo1, Tie1, Gabarapl1, Myh8, Pck1, Mstn, Cav1, Stat3, Pnpla2, Adcy7, Nr3c1, Kcnip4, Hsd11b1, Tuba1a, Socs3, Tuba4a, Junb, Fbxo32, Mmp3, Camk2b, Fgg, Actc1, Mef2c, Pak1, Nudc, Trim63, Ucp3, Tsc2, Serpina3n, Fst, Angptl7

Caption: Protein–protein interaction (PPI) network in muscle wasting in cancer cachexia. Lines highlight PPI, with Stat3, Foxo1, Camk2b, Adipoq, Nr3c1, and Actc1 presenting the highest number of interactions. Colors highlight biological processes or molecular function of the circle network components. The larger the circle, the higher the number of interactions identified. STRING v10.5.1 was used to generate protein interactions, and the resulting network was visualized using Cytoscape v3.4.0.
Paper: The Pathway to Cancer Cachexia: MicroRNA-Regulated Networks in Muscle Wasting Based on Integrative Meta-Analysis. Paula Paccielli Freire, et al. Int J Mol Sci. 2019 Apr;20(8):1962. PMC6515458, F3
Pathway figure: Protein–protein interaction (PPI) network in muscle wasting in cancer cachexia
